zomepirac glucuronide
Homo sapiens, Comparative Toxicogenomics Database, MeSH C027368

Zomepirac glucuronide results in increased expression of mRNA:
- CD69, CXCL8, CXCR1, IFNG, IL1A, IL6, LCP2, MGST1, MT1E, MT1F, MT1G, MT1H, MT1X, MT2A, NAMPT (PMID 26528891)

Zomepirac glucuronide binds to protein:
- ALB, CSN1S1 (PMID 1981713)

Zomepirac glucuronide results in increased expression of protein:
- CXCL8 (PMID 26528891)

Interactions in context:
- Aspirin inhibits the reaction [zomepirac glucuronide binds to ALB protein] (PMID 1981713)
- Salicylates inhibits the reaction [zomepirac glucuronide binds to ALB protein] (PMID 1981713)
- Sodium Cyanide promotes the reaction [zomepirac glucuronide binds to ALB protein] (PMID 1981713)
- sodium cyanoborohydride promotes the reaction [zomepirac glucuronide binds to ALB protein] (PMID 1981713)

Effects on cell and tissue processes:
- zomepirac glucuronide results in increased protein modification process, in Microsomes, Liver (PMID 26528891)
